Data on one enzyme class from the literature (BRENDA) (part 1 of 2)
Reaction: UDP-N-acetyl-D-glucosamine + 1-phosphatidyl-1D-myo-inositol = UDP + 6-(N-acetyl-alpha-D-glucosaminyl)-1-phosphatidyl-1D-myo-inositol
Natural substrates and products in Candida albicans: UDP-N-acetyl-D-glucosamine + 1-phosphatidyl-1D-myo-inositol -> UDP + 6-(N-acetyl-alpha-D-glucosaminyl)-1-phosphatidyl-1D-myo-inositol [Yadav 2014b]; UDP-N-acetyl-alpha-D-glucosamine + 1-phosphatidyl-1D-myo-inositol -> UDP + 6-(N-acetyl-alpha-D-glucosaminyl)-1-phosphatidyl-1D-myo-inositol [Jain 2018]
Substrates and products in Candida albicans: UDP-N-acetyl-D-glucosamine + 1-phosphatidyl-1D-myo-inositol -> UDP + 6-(N-acetyl-alpha-D-glucosaminyl)-1-phosphatidyl-1D-myo-inositol [Oswal 2008]
Metals and ions in Candida albicans: Mg2+ (required) [Yadav 2014b]
Activators (+) in Candida albicans: CaRas1 (localizes to the cytoplasm or endoplasmic reticulum (ER) is sufficient for GPI-GnT activation. Mutational analysis, overview) [Jain 2018]; Ras signaling enhances GPI-GnT activity [Jain 2018]
Function in Candida albicans: malfunction (depletingCaGpi19p, an accessory subunit of the enzyme complex that initiates GPI biosynthesis, specifically down-regulates ERG11, altering ergosterol levels and drug response. ERG11 down-regulation is not due to general cell wall defects or GPI deficiency. CaGPI19 mutants show increased cAMP/PKA signalling) [Victoria 2012]; physiological function (the enzyme is part of the enzyme complex that initiates glycosylphosphatidylinositol, GPI, biosynthesis, it catalyzes the first step of GPI anchor biosynthesis. CaGPI19 appears to be mutually regulated with ERG11) [Victoria 2012]; malfunction (Saccharomyces cerevisiae Gpi2, an accessory subunit of the enzyme catalyzing the first step of glycosylphosphatidylinositol (GPI) anchor biosynthesis, selectively complements some of the functions of its homologue in Candida albicans) [Yadav 2014a]; physiological function (the GPI-Nacetylglucosaminyltransferase (GPI-GnT) enzyme complex catalyzes the first and committing step of the pathway in Candida albicans involving transfer of N-acetylglucosamine from UDP-GlcNAc to phosphatidylinositol. Saccharomyces cerevisiae subunit Gpi2 enzyme subunit physically interacts with and negatively modulates Ras signaling, while enzyme subunit Gpi2 from Candida albicans is a positive modulator of Ras signaling. The effect of Candida albicans GPI2 subunit on sterol biosynthesis Candida albicans is independent of its interaction with the GPI-GnT enzyme complex and Ras signaling pathways) [Yadav 2014a]; malfunction (GPI19 mutants show up-regulation of GPI2, whereas GPI2 mutants show upregulation of GPI19. GPI2 disruption leads to defective hyphal morphogenesis due to altered Ras signaling. Reintroduction of GPI2 into the GPI2 heterozygous strain can reverse the phenotypes) [Yadav 2014b]; metabolism (analysis of the regulatory function of the enzyme, overview) [Yadav 2014b]; physiological function (the enzyme complex, GPI-N-acetylglucosaminyltransferase (GPI-GnT), is involved in the first step of GPI anchor biosynthesis in eukaryotes. Candida albicans has several glycosylphosphatidylinositol (GPI)-anchored virulence factors. Inhibiting GPI biosynthesis attenuates its virulence. Enzyme complex subunit GPI2 is essential for growth and hyphal morphogenesis and is needed for filamentation. The GPI-GnT enzyme complex accessory subunits, GPI2 and GPI19, exhibit opposite effects on ergosterol biosynthesis and Ras signaling (which determines hyphal morphogenesis), because the two subunits negatively regulate one another. GPI19 controls ergosterol biosynthesis through ERG11 levels, whereas GPI2 determines the filamentation by cross-talk with Ras1 signaling. GPI2 affects GPI anchor biosynthesis and cell wall) [Yadav 2014b]
Function in Candida albicans: malfunction (in the CaGPI19 conditional null strain, isozyme CaGpi2 is overexpressed) [Jain 2018]; malfunction (the strain overexpressing CaGpi2 is hyperfilamentous and also heat-shock-sensitive, a phenotype typical of hyperactive Ras mutants. When Hsp90 levels are downregulated, due to CaGpi2 overexpression, the interaction of CaRas1 with Cyr1 is promoted at the cost of its interaction with Ira2. Thus, the filamentation pathway remains turned on even at 30°C, resulting in a hyperfilamentous phenotype) [Jain 2018]; metabolism (the ability of Candida albicans to switch between yeast to hyphal form is a property that is primarily associated with the invasion and virulence of this human pathogenic fungus. Several glycosylphosphatidylinositol (GPI)-anchored proteins are expressed only during hyphal morphogenesis. One of the major pathways that controls hyphal morphogenesis is the Ras signaling pathway. Cross-talk between GPI anchor biosynthesis and Ras signaling occurs in Candida albicans. The first step of GPI biosynthesis is activated by Ras in Candida albicans. Activation of Ras signaling is independent of the catalytic competence of GPI-GnT) [Jain 2018]; metabolism (the ability of Candida albicans to switch between yeast to hyphal form is a property that is primarily associated with the invasion and virulence of this human pathogenic fungus. Several glycosylphosphatidylinositol (GPI)-anchored proteins are expressed only during hyphal morphogenesis. One of the major pathways that controls hyphal morphogenesis is the Ras signaling pathway. Cross-talk between GPI anchor biosynthesis and Ras signaling occurs in Candida albicans. The first step of GPI biosynthesis is activated by Ras in Candida albicans. Activation of Ras signaling is independent of the catalytic competence of GPI-GnT. Possible interaction between Ras signaling and GPI-GnT in Candida albicans, detailed overview) [Jain 2018]; physiological function (of the two Candida albicans Ras proteins, CaRas1 alone activates GPI-GnT activity, and the activity is further stimulated by constitutively activated CaRas1. Of the six subunits of the GPI-N-acetylglucosaminyltransferase (GPI-GnT) that catalyze the first step of GPI biosynthesis, CaGpi2 is the key player involved in activating Ras signaling and hyphal morphogenesis. Activation of Ras signaling is independent of the catalytic competence of GPI-GnT) [Jain 2018]
Expression in Candida albicans: down-regulated (downregulation of ERG11 downregulates CaGPI19 and GPI biosynthesis) [Victoria 2012]
Localisation in Candida albicans: cell wall [Yadav 2014b]; microsome [Yadav 2014b, Jain 2018]
Variants in Candida albicans: recombinant expression of Candida albicans GPI2 subunit in a Saccharomyces cerevisiae GPI2 subunit conditional lethal mutant cannot restore its growth defects. In mutants where CaGPI19 is downregulated, a downregulation of CaGPI2 is unable to restore CaERG11 levels, suggesting that CaGpi19, rather than CaGpi2 is the major partner in the cross-talk with CaErg11 [Yadav 2014a]; generation of single knock-out of gene GPI2 and double knockout mutants of genes GPI1 and GPI119 from Cancdida albicans strain BWP17, microsomes generated from GPI2 mutants exhibited lower GPI-GnT activity as compared with CAI4, phenotypes, overview [Yadav 2014b]; analysis of enzyme-deficient WY-ZY4 strain (BWP17- Caras1/Caras2 mutant). CaGpi2 overexpression results in Hsp90 down-regulation, which is reflected in a decrease in transcript levels as well as in Hsp90 activity. Depletion of CaGpi2 can perhaps reduce the levels of CaRas1 available at the PM for signaling in the cAMP/PKA pathway for hyphal morphogenesis. Generation of revertant strains for all GPI-GnT subunits are created in their respective heterozygous strains [Jain 2018]; analysis of enzyme-deficient WY-ZY4 strain (BWP17- Caras1/Caras2 mutant). Depletion of CaGpi2 can perhaps reduce the levels of CaRas1 available at the PM for signaling in the cAMP/PKA pathway for hyphal morphogenesis. Generation of revertant strains for all GPI-GnT subunits are created in their respective heterozygous strains [Jain 2018]; analysis of enzyme-deficient WY-ZY4 strain (BWP17- Caras1/Caras2 mutant). Generation of revertant strains for all GPI-GnT subunits are created in their respective heterozygous strains [Jain 2018]
pH optimum in Candida albicans: 7.5 (assay at) [Yadav 2014b]
Temperature optimum in Candida albicans: 30 °C (assay at) [Yadav 2014b, Jain 2018]
Cloning in Candida albicans: gene GPI2 encodes for one of the six accessory subunits of the GPI-N-acetylglucosaminyltransferase complex [Yadav 2014a]; gene GPI1, recombinant expression in the GPI-GnT heterozygous WY-ZY4 mutant strain, RT-PCR enzyme expression analysis [Jain 2018]; gene GPI15, recombinant expression in the GPI-GnT heterozygous WY-ZY4 mutant strain, phenotype, RT-PCR enzyme expression analysis [Jain 2018]; gene GPI19, recombinant expression in the GPI-GnT heterozygous WY-ZY4 mutant strain, RT-PCR enzyme expression analysis [Jain 2018]; gene GPI2, recombinant expression in the GPI-GnT heterozygous WY-ZY4 mutant strain, phenotype, RT-PCR enzyme expression analysis [Jain 2018]; gene GPI3, recombinant expression in the GPI-GnT heterozygous WY-ZY4 mutant strain, RT-PCR enzyme expression analysis [Jain 2018]
Application in Candida albicans: analysis (PIGA proteins possess characteristic motifs that can be used for identifying PIG-A proteins from newly sequenced genomes. Statistical as well as phylogenetic analysis demonstrates that PIG-A proteins evolved from glycosyltransferases, PIG-A proteins from archaeabacteria and primitive eukaryotes are closer to bacterial GT4 glycosyltransferases than to eukaryotic PIG-A proteins and should be classified as such rather than as 'true' PIG-A protein) [Oswal 2008]
Natural substrates and products in Homo sapiens: enzyme defect in paroxysmal nocturnal hemoglobinuria [Hillmen 1993]; UDP-N-acetyl-D-glucosamine + phosphatidylinositol -> UDP + N-acetyl-D-glucosaminyl-phosphatidylinositol (involved in the first step of glycosylphosphatidylinositol, i.e. GPI, membrane anchor formation of surface glycoproteins) [Hillmen 1993, Watanabe 1998, Hong 1999, Watanabe 2000]; enzyme is active in a complex of at least 4 proteins, termed GPI1, PIG-A, PIG-C and PIG-H, in which GPI1 is absolutely essential for stabilization [Watanabe 1998, Hong 1999]; enzyme is active in a complex of at least 5 proteins, termed GPI1, PIG-P, PIG-A, PIG-C and PIG-H, PIG-P is absolutely required [Watanabe 2000]
Substrates and products in Homo sapiens: UDP-N-acetyl-D-glucosamine + phosphatidylinositol -> UDP + N-acetyl-D-glucosaminyl-phosphatidylinositol (product: in alpha1-6 linkage) [Hillmen 1993]; UDP-N-acetyl-D-glucosamine + phosphatidylinositol -> UDP + N-acetyl-D-glucosaminyl-phosphatidylinositol (substrate specificity) [Watanabe 1998]; UDP-N-acetyl-D-glucosamine + phosphatidylinositol -> UDP + N-acetyl-D-glucosaminyl-phosphatidylinositol (enzyme complex) [Watanabe 1998, Hong 1999, Watanabe 2000]; UDP-N-acetyl-D-glucosamine + 1-phosphatidyl-1D-myo-inositol -> UDP + 6-(N-acetyl-alpha-D-glucosaminyl)-1-phosphatidyl-1D-myo-inositol [Oswal 2008]
Activators (+) in Homo sapiens: component 2 of dolichyl-phosphate-mannose synthase (i.e. DPM2) [Watanabe 2000]; component 2 of dolichyl-phosphate-mannose synthase (DPM2 protein binds directly to the enzyme complex and enhances the enzyme activity, regulatory role) [Watanabe 2000]
Specific activity in Homo sapiens: overexpression of active froms of the Ras family of proteins does not affect glycosylphosphatidylinositol-N-acetylglucosaminyltransferase activity [Murakami 2005]
Localisation in Homo sapiens: membrane [Hillmen 1993, Watanabe 1998]; microsome [Hillmen 1993, Hong 1999]; endoplasmic reticulum [Watanabe 1998, Hong 1999, Watanabe 2000]; endoplasmic reticulum (major part at the cytoplasmic side of perinuclear and mitochondria-associated lamellae) [Tiede 2000]; type II membrane protein [Tiede 2000]
Source tissue in Homo sapiens: lymphoblastoid cell line (with paroxysmal nocturnal hemoglobinuria phenotype, i.e. PNH, obtained by Epstein-Barr immortalization of lymphocytes from PNH-patients) [Hillmen 1993]
Subunits in Homo sapiens: structure of enzyme complex, overview [Watanabe 2000]; topological model of the enzyme complex [Tiede 2000]; the six other components of glycosylphosphatidylinositol-N-acetylglucosaminyltransferase can form a complex without PIG-Y, but this complex does not have any detectable glycosylphosphatidylinositol-N-acetylglucosaminyltransferase activity. In PIG-A-deficient JY5 cells, PIG-Y is not coprecipitated with any other components. PIG-Y associates directly with PIG-A and indirectly with other components through the glycosylphosphatidylinositol-N-acetylglucosaminyltransferase complex. Additionally, there is no detectable association between PIG-Y and any of Ras proteins [Murakami 2005]
Molecular weight in Homo sapiens: enzyme is active in a complex of at least 4 proteins, termed GPI1, PIG-A, PIG-C and PIG-H, in which GPI1 is absolutely essential for stabilization [Watanabe 1998, Hong 1999]; enzyme is active in a complex of at least 5 proteins, termed GPI1, PIG-P, PIG-A, PIG-C and PIG-H [Watanabe 2000]
pH optimum in Homo sapiens: 7.4 (assay at) [Hillmen 1993, Watanabe 1998, Hong 1999, Watanabe 2000]
Temperature optimum in Homo sapiens: 37 °C (assay at) [Hillmen 1993, Hong 1999, Watanabe 2000]
Cloning in Homo sapiens: hGPI1, DNA sequence determination, coexpression as GST-tagged protein in human B lymphoblastoid JY25 or JY5 cells with the other three GST- or FLAG-tagged protein of the active protein complex [Watanabe 1998]; expression of PIG-P in enzyme deficient mouse mutant T cell line can complement and restore the enzyme activity [Watanabe 2000]; overexpression of FLAG- and GST-double tagged PIG-A in human B lymphoblastoid JY5 cells [Watanabe 2000]; expression of FLAG-tagged and His-tagged PIG-A in PIG-A-deficient human B lymphoblastoid JY5 cells and in Escherichia coli, complementation in JY5 cells [Tiede 2000]; expressed in Daudi cells. Daudi cells have no PIG-Y transcritpt. PIG-Y cDNA restores the surface expression of CD59, DAF and CD48, but an empty vector does not. glycosylphosphatidylinositol-N-acetylglucosaminyltransferase activity is also restored [Murakami 2005]; expressed in HeLa cells [Murakami 2005]; in chinese hamster ovary cells [Murakami 2005]
Purification in Homo sapiens: purification of GPI1 by overexpression of PIG-A in JY5 cells and isolation of the complex by affinity chromatography [Watanabe 2000]; recombinant FLAG-tagged and His-tagged PIG-A from human B lymphoblastoid JY5 cells and from Escherichia coli [Tiede 2000]; affinity purified [Murakami 2005]
Application in Homo sapiens: analysis (PIGA proteins possess characteristic motifs that can be used for identifying PIG-A proteins from newly sequenced genomes. Statistical as well as phylogenetic analysis demonstrates that PIG-A proteins evolved from glycosyltransferases, PIG-A proteins from archaeabacteria and primitive eukaryotes are closer to bacterial GT4 glycosyltransferases than to eukaryotic PIG-A proteins and should be classified as such rather than as 'true' PIG-A protein) [Oswal 2008]
Natural substrates and products in Mus musculus: enzyme is active in a complex of at least 4 proteins, termed GPI1, PIG-A, PIG-C and PIG-H, in which GPI1 is absolutely essential for stabilization [Hong 1999]; UDP-N-acetyl-D-glucosamine + phosphatidylinositol -> UDP + N-acetyl-D-glucosaminyl-phosphatidylinositol (involved in the first step of glycosylphosphatidylinositol, i.e. GPI, membrane anchor formation of surface glycoproteins) [Hong 1999, Vidugiriene 1999, Watanabe 2000]; biosynthetic pathway and subcellular localization, overview [Vidugiriene 1999]; enzyme is active in a complex of at least 5 proteins, termed GPI1, PIG-P, PIG-A, PIG-C and PIG-H, PIG-P is absolutely required [Watanabe 2000]; UDP-N-acetyl-alpha-D-glucosamine + 1-phosphatidyl-1D-myo-inositol -> UDP + 6-(N-acetyl-alpha-D-glucosaminyl)-1-phosphatidyl-1D-myo-inositol [David 2018]
Substrates and products in Mus musculus: UDP-N-acetyl-D-glucosamine + phosphatidylinositol -> UDP + N-acetyl-D-glucosaminyl-phosphatidylinositol (enzyme complex) [Hong 1999, Watanabe 2000]; UDP-N-acetyl-D-glucosamine + phosphatidylinositol -> UDP + N-acetyl-D-glucosaminyl-phosphatidylinositol [Vidugiriene 1999]
Function in Mus musculus: malfunction (mutations in Pig-a prevent GPI-anchor synthesis resulting in loss of cell-surface GPI-linked proteins) [David 2018]; metabolism (the enzyme is involved in the glycophosphatidylinositol (GPI) anchor synthesis pathway which is highly conserved between species) [David 2018]; physiological function (hemizygous phosphatidylinositol class A (Pig-a) forms the catalytic subunit of N-acetylglucosaminyltransferase that is required for glycophosphatidylinositol (GPI) anchor biosynthesis) [David 2018]
Localisation in Mus musculus: endoplasmic reticulum [Hong 1999, Vidugiriene 1999, Watanabe 2000]; microsome [Hong 1999]
Source tissue in Mus musculus: thymus lymphoma cell line (BW514.3 thymoma cell line) [Vidugiriene 1999]; L-5178-Y cell (mouse lymphoma cells) [David 2018]; lymphoma cell [David 2018]
Variants in Mus musculus: disruption of the genes in F9 cells via homologous recombination, causing a severe but not complete defect in the generation of glycosylphosphatidylinositol-anchored proteins, highly reduced activity in vivo, no activity in vitro, decrease in GPI1 also caused decrease of PIG-C and PIG-H [Hong 1999]; GPI anchor deficiency is most often caused by mutation in the Pig-a gene, thus measuring GPI anchor deficiency is considered to be almost equivalent to measuring Pig-a mutation. Development and validation of an in vitro Pig-a assay in L5178Y mouse lymphoma cells, method optimization, overview. Antibodies against GPI-linked CD90.2 and stably expressed CD45 are used to determine GPI-status by flow cytometry, antibody concentration and incubation times are optimized. The optimum phenotypic expression period is 8 days. Application of the in vitro Pig-a assay to a selection of well-validated genotoxic and non-genotoxic compounds. EMS, N-ethyl-N-nitrosourea, and 4-nitroquinoline-N-oxide dose dependently increase the numbers of GPI(-) cells, while etoposide, mitomycin C, and a bacterial-specific mutagen do not dependently increase the numbers of GPI(-) cells [David 2018]
Subunits in Mus musculus: structure of enzyme complex, overview [Watanabe 2000]
Molecular weight in Mus musculus: enzyme is active in a complex of at least 4 proteins, termed GPI1, PIG-A, PIG-C and PIG-H, in which GPI1 is absolutely essential for stabilization [Hong 1999]; enzyme is active in a complex of at least 5 proteins, termed GPI1, PIG-P, PIG-A, PIG-C and PIG-H [Watanabe 2000]
pH optimum in Mus musculus: 7.4 (assay at) [Hong 1999, Watanabe 2000]
Temperature optimum in Mus musculus: 37 °C (assay at) [Hong 1999, Vidugiriene 1999, Watanabe 2000]
Cloning in Mus musculus: coexpression of FLAG-tagged PIG-C, GST-tagged PIG-A and PIG-H with and without mGPI1 in the mGPI1-deficient F9 cells [Hong 1999]; mGPI1, DNA sequence determination, expression in embryonal carcinoma F9 cells [Hong 1999]; gene Pig-a, DNA and amino acid sequence determination and analysis [David 2018]
Natural substrates and products in Saccharomyces cerevisiae: glycosylphosphatidylinositol anchoring is essential for transport of cell surface proteins and enzyme deficieny leads to defective cell wall synthesis and cell death [Watanabe 1998]; UDP-N-acetyl-D-glucosamine + phosphatidylinositol -> UDP + N-acetyl-D-glucosaminyl-phosphatidylinositol (involved in the first step of glycosylphosphatidylinositol, i.e. GPI, membrane anchor formation of surface glycoproteins) [Watanabe 1998, Kostova 2000]; enzyme exists as a complex of at least 3 proteins PIG-A or GPI3, PIG-C or GPI2 and GPI1, in which PIG-A, not PIG-C, is the substrate binding component [Kostova 2000]
Substrates and products in Saccharomyces cerevisiae: UDP-N-acetyl-D-glucosamine + phosphatidylinositol -> UDP + N-acetyl-D-glucosaminyl-phosphatidylinositol (enzyme complex) [Watanabe 1998, Kostova 2000]; UDP-N-acetyl-D-glucosamine + 1-phosphatidyl-1D-myo-inositol -> UDP + 6-(N-acetyl-alpha-D-glucosaminyl)-1-phosphatidyl-1D-myo-inositol [Oswal 2008]
Inhibitors (-) in Saccharomyces cerevisiae: GTP-bound Ras2 protein associates in vivo with enzyme complex and inhibits its activity. Ras2 associates with enzyme complex subunit Eri1 [Sobering 2004]
Function in Saccharomyces cerevisiae: malfunction (recombinant expression of Candida albicans GPI2 subunit in a Scaccharomyces cerevisiae GPI2 subunit conditional lethal mutant cannot restore its growth defects) [Yadav 2014a]; physiological function (Saccharomyces cerevisiae enzyme subunit Gpi2 is an accessory subunit of the enzyme that catalyzes the first step of glycosylphosphatidylinositol (GPI) anchor biosynthesis. Saccharomyces cerevisiae enzyme subunit Gpi2 subunit physically interacts with and negatively modulates Ras signaling, while enzyme subunit Gpi2 from Candida albicans is a positive modulator of Ras signaling) [Yadav 2014a]
Localisation in Saccharomyces cerevisiae: endoplasmic reticulum [Watanabe 1998, Kostova 2000]; membrane [Watanabe 1998]
Variants in Saccharomyces cerevisiae: subunit eri1 deletion mutant, displays growth arrest at 37°C and cell wall defect at permissive temperature, defect is suppressed by increased UDP-GlcNAc levels. Mutant also accumulates chitin and is deficient in maturation of glucosamine phosphatidyl-inositol anchor proteins in the ER [Sobering 2004]; a gpi19 deletion allele that lacks nearly the entire coding sequence in the EG123 strain background confirmed the lethality of this mutation [Newman 2005]; a set of temperature-sensitive gpi19 allels is created using error-prone PCR. All of the gpi19 alleles, with the exception of gpi19-4, are osmotically remedial. The gpi19 mutants are hypersensitive to zymolyase treatment. The least severely impaired alleles of gpi19 (gpi19-1 and gpi19-2) are suppressed for their growth defects at restrictive temperature by either GFA1 overexpression or exogenous glucosamine. The gpi19 mutants display weak filamentation phenotypes and invasive growth, which is enhanced by the inclusion of sorbitol in the medium to suppress their growth defects. [Newman 2005]; Saccharomyces cerevisiae Gpi2, an accessory subunit of the enzyme catalyzing the first step of glycosylphosphatidylinositol (GPI) anchor biosynthesis, selectively complements some of the functions of its homologue in Candida albicans [Yadav 2014a]
Subunits in Saccharomyces cerevisiae: GTP-bound Ras2 protein associates in vivo with enzyme complex and inhibits its activity [Sobering 2004]
Molecular weight in Saccharomyces cerevisiae: enzyme exists as a complex of at least 3 proteins PIG-A or GPI3, PIG-C or GPI2 and GPI1, in which PIG-A, not PIG-C, is the substrate binding component [Kostova 2000]
Cloning in Saccharomyces cerevisiae: expression of PIG-A/GPI3 and PIG-C/GPI2 as FLAG-tagged fusion proteins in yeast, expression of FLAG-tagged PIG-A/GPI3 in Escherichia coli [Kostova 2000]; gene GPI2 encodes for one of the six accessory subunits of the GPI-N-acetylglucosaminyltransferase complex [Yadav 2014a]
Application in Saccharomyces cerevisiae: analysis (PIGA proteins possess characteristic motifs that can be used for identifying PIG-A proteins from newly sequenced genomes. Statistical as well as phylogenetic analysis demonstrates that PIG-A proteins evolved from glycosyltransferases, PIG-A proteins from archaeabacteria and primitive eukaryotes are closer to bacterial GT4 glycosyltransferases than to eukaryotic PIG-A proteins and should be classified as such rather than as 'true' PIG-A protein) [Oswal 2008]

Enzyme: EC 2.4.1.198: phosphatidylinositol N-acetylglucosaminyltransferase.
Class: Transferases > Glycosyltransferases > Hexosyltransferases
Synonyms: acetyl-D-glucosaminyltransferase, uridine diphosphoacetylglucosamine alpha1,6-, afpig-a, Down syndrome critical region protein 5, DR437w, Dscr5, glycosylphosphatidylinositol N-acetylglucosaminyltrans­ferase complex, glycosylphosphatidylinositol-N-acetylglucosaminyltransferase, GntA, GPI-GlcNAc transferase, GPI-GnT, GPI-N-acetylglucosaminyltransferase, GPI-N-acetylglucosaminyltransferase complex, GPI19, GPI2, phosphatidylinositol/UDP-GlcNAc:GlcNAc transferase, PIG-A, UDP-N-acetyl-D-glucosamine:phosphatidylinositol N-acetyl-D-glucosaminyltransferase, uridine diphosphoacetylglucosamine alpha1,6-acetyl-D-glucosaminyltransferase
KEGG pathways: Glycosylphosphatidylinositol (GPI)-anchor biosynthesis
Protein in Candida albicans: studied in [Oswal 2008]; gene CaGPI19, encoding an accessory subunit of the enzyme complex [Victoria 2012]; GPI2 (Q5A6L6) (enzyme complex subunit GPI2) [Yadav 2014a]; GPI2 (Q5A6L6) (enzyme complex subunit GPI2; diverse strains) [Yadav 2014b]; GPI19 (A0A1D8PHD4), GPI1 (A0A1D8PKB8), GPI2 (Q5A6L6), GPI15 (Q5A9D6) [Jain 2018]
Names used in Candida albicans: PIG-A [Oswal 2008]; GPI-N-acetylglucosaminyltransferase [Victoria 2012, Yadav 2014a, Yadav 2014b, Jain 2018]; GPI-GnT [Yadav 2014a, Yadav 2014b, Jain 2018]; GPI2 [Yadav 2014a, Yadav 2014b, Jain 2018]; GPI1 [Jain 2018]; GPI15 [Jain 2018]; GPI19 [Jain 2018]; GPI3 [Jain 2018]
Protein in Homo sapiens: studied in [Hillmen 1993, Hong 1999, Tiede 2000, Oswal 2008]; PIGQ (Q9BRB3) (PIGQ (Q9BRB3): gene hGPI1) [Watanabe 1998]; PIGP (P57054), PIGQ (Q9BRB3) (PIGP (P57054): gene PIG-P) [Watanabe 2000]; PIGY (Q3MUY2) (cDNA that encode a 71-amino acid protein, which is termed PIG-Y (for phosphatidylinositlglycan-class Y). Mouse and rice homologues of PIG-Y, exhibit 79% and 25% amino acid identity with human PIG-Y, respectively. The hydropathy profile of Saccharomyces cerevisiae´s Eri1p is quite similar to PIG-Y and the amino acid identity is 22%. N-terminus and C-terminus face the cytoplasmic side.; from the human T lymphoma KT-3 cDNA library) [Murakami 2005]
Names used in Homo sapiens: GPI-GlcNAc transferase [Watanabe 1998]; GPI-GnT [Watanabe 1998, Murakami 2005]; GPI-N-acetylglucosaminyltransferase [Murakami 2005]; PIG-A [Oswal 2008]
Protein in Mus musculus: Pigq (Q9QYT7) (gene mGPI1 clone) [Hong 1999]; studied in [Vidugiriene 1999]; Pigp (Q9JHG1) (gene PIG-P) [Watanabe 2000]; Piga (Q64323) [David 2018]
Names used in Mus musculus: PigA [David 2018]
Protein in Saccharomyces cerevisiae: studied in [Watanabe 1998, Sobering 2004, Newman 2005, Oswal 2008, Yadav 2014a]; at least 3 components forming the enzyme complex: GPI1, GPI2 or PIG-C, GPI3 or PIG-A [Kostova 2000]
Names used in Saccharomyces cerevisiae: GPI-GlcNAc transferase [Watanabe 1998, Newman 2005]; GPI-GnT [Watanabe 1998, Yadav 2014a]; DR437w (encodes an essential subunit of the yeast glycosylphosphatidylinositol N-acetylglucosaminyltransferase. The C-terminus is cytoplasmic, the N-terminus is also cytoplasmic and both transmembrane domains pass through the ER membrane. The N-terminal half (at least 60 residues) is dispensable for functions at low temperatures) [Newman 2005]; GPI19 (YDR437w (encodes an essential subunit of the yeast glycosylphosphatidylinositol N-acetylglucosaminyltransferase) is also called GPI19 (for glycosylphosphatidylinositol anchor 19)) [Newman 2005]; PIG-A [Oswal 2008]; GPI-N-acetylglucosaminyltransferase [Yadav 2014a]

References:
[Hillmen 1993] Hillmen, P.; Bessler, M.; Mason, P.J.; Watkins, W.M.; Luzzatto, L. Specific defect in N-acetylglucosamine incorporation in the biosynthesis of the glycosylphosphatidylinositol anchor in cloned cell lines from patients with paroxysmal nocturnal hemoglobinuria (1993), Proc. Natl. Acad. Sci. USA, 90, 5272-5276.
[Watanabe 1998] Watanabe, R.; Inoue, N.; Westfall, B.; Taron, C.H.; Orlean, P.; Takeda, J.; Kinoshita, T. The first step of glycosylphosphatidylinositol biosynthesis is mediated by a complex of PIG-A, PIG-H, PIG-C and GPI1 (1998), EMBO J., 17, 877-885.
[Hong 1999] Hong, Y.; Oshihi, K.; Watanabe, R.; Endo, Y.; Maeda, Y.; Kinoshita, T. GPI1 stabilizes an enzyme essential in the first step of glycosylphosphatidylinositol biosynthesis (1999), J. Biol. Chem., 274, 18582-18588.
[Vidugiriene 1999] Vidugiriene, J.; Sharma, D.K.; Smith, T.K.; Baumann, N.A.; Menon, A.K. Segregation of glycosylphosphatidylinositol biosynthetic reactions in a subcompartment of the endoplasmic reticulum (1999), J. Biol. Chem., 274, 15202-15212.
[Watanabe 2000] Watanabe, R.; Murakami, Y.; Marmor, M.; Inoue, N.; Maeda, Y.; Hino, J.; Kangawa, K.; Julius, M.; Kinoshita, T. Initial enzyme for glycosylphosphatidylinositol biosynthesis requires PIG-P and is regulated by DPM2 (2000), EMBO J., 19, 4402-4411.
[Kostova 2000] Kostova, Z.; Rancour, D.M.; Menon, A.K.; Orlean, P. Photoaffinity labelling with P3-(4-azidoanilido)uridine 5'-triphosphate identifies Gpi3p as the UDP-GlcNAc-binding subunit of the enzyme that catalyses formation of GlcNAc-phosphatidylinositol, the first glycolipid intermediate in glycosylphosphatidylinositol synthesis (2000), Biochem. J., 350, 815-822.
[Tiede 2000] Tiede, A.; Nischan, C.; Schubert, J.; Schmidt, R. Characterization of the enzymatic complex for the first step in glycosylphosphatidylinositol biosynthesis (2000), Int. J. Biochem. Cell Biol., 32, 339-250.
[Sobering 2004] Sobering, A.K.; Watanabe, R.; Romeo, M.J.; Yan, B.C.; Specht, C.A.; Orlean, P.; Riezman, H.; Levin, D.E. Yeast Ras regulates the complex that catalyzes the first step in GPI-anchor biosynthesis at the ER (2004), Cell, 117, 637-648.
[Newman 2005] Newman, H.A.; Romeo, M.J.; Lewis, S.E.; Yan, B.C.; Orlean, P.; Levin, D.E. Gpi19, the Saccharomyces cerevisiae homologue of mammalian PIG-P, is a subunit of the initial enzyme for glycosylphosphatidylinositol anchor biosynthesis (2005), Eukaryot. Cell, 4, 1801-1807.
[Murakami 2005] Murakami, Y.; Siripanyaphinyo, U.; Hong, Y.; Tashima, Y.; Maeda, Y.; Kinoshita, T. The initial enzyme for glycosylphosphatidylinositol biosynthesis requires PIG-Y, a seventh component (2005), Mol. Biol. Cell, 16, 5236-5246.
[Oswal 2008] Oswal, N.; Sahni, N.S.; Bhattacharya, A.; Komath, S.S.; Muthuswami, R. Unique motifs identify PIG-A proteins from glycosyltransferases of the GT4 family (2008), BMC Evol. Biol., 8, 168.
[Victoria 2012] Victoria, G.S.; Yadav, B.; Hauhnar, L.; Jain, P.; Bhatnagar, S.; Komath, S.S. Mutual co-regulation between GPI-N-acetylglucosaminyltransferase and ergosterol biosynthesis in Candida albicans (2012), Biochem. J., 443, 619-625.
[Yadav 2014a] Yadav, A.; Singh, S.L.; Yadav, B.; Komath, S.S. Saccharomyces cerevisiae Gpi2, an accessory subunit of the enzyme catalyzing the first step of glycosylphosphatidylinositol (GPI) anchor biosynthesis, selectively complements some of the functions of its homolog in Candida albicans (2014), Glycoconj. J., 31, 497-507.
[Yadav 2014b] Yadav, B.; Bhatnagar, S.; Ahmad, M.F.; Jain, P.; Pratyusha, V.A.; Kumar, P.; Komath, S.S. First step of glycosylphosphatidylinositol (GPI) biosynthesis cross-talks with ergosterol biosynthesis and Ras signaling in Candida albicans (2014), J. Biol. Chem., 289, 3365-3382.
[David 2018] David, R.; Talbot, E.; Allen, B.; Wilson, A.; Arshad, U.; Doherty, A. The development of an in vitro Pig-a assay in L5178Y cells (2018), Arch. Toxicol., 92, 1609-1623 .
[Jain 2018] Jain, P.; Sethi, S.C.; Pratyusha, V.A.; Garai, P.; Naqvi, N.; Singh, S.; Pawar, K.; Puri, N.; Komath, S.S. Ras signaling activates glycosylphosphatidylinositol (GPI) anchor biosynthesis via the GPI-N-acetylglucosaminyltransferase (GPI-GnT) in Candida albicans (2018), J. Biol. Chem., 293, 12222-12238 .